MNXR99628: Folylpolyglutamate synthetase (DHF)

Reaction: H(+) + Haxglutamyl folate (DHF) + ADP + phosphate = ATP + Pentaglutamyl folate (DHF) + L-glutamate
Mass and charge balanced.
Compounds:
- H(+) (MNXM1; mnx:PROTON), H, charge 1, SMILES [H+]
- Haxglutamyl folate (DHF) (MNXM3615; biggM:6dhf), C44H49N12O21, charge -7, SMILES NC1=NC2=C(N=C(CNC3=CC=C(C(=O)N(C(=O)CCC(N)C(=O)[O-])[C@](C(=O)CCC(N)C(=O)[O-])(C(=O)OC(=O)CCC(N)C(=O)[O-])C(CC(=O)[O-])(C(=O)CCC(N)C(=O)[O-])C(=O)CCC(N)C(=O)[O-])C=C3)CN2)C([O-])=N1
- ADP (MNXM40333; chebi:456216), C10H12N5O10P2, charge -3, SMILES NC1=NC=NC2=C1N=CN2[C@@H]1O[C@H](COP(=O)([O-])OP(=O)([O-])[O-])[C@@H](O)[C@H]1O
- phosphate (MNXM9; chebi:43474), HO4P, charge -2, SMILES [H]OP(=O)([O-])[O-]
- ATP (MNXM3; chebi:30616), C10H12N5O13P3, charge -4, SMILES NC1=NC=NC2=C1N=CN2[C@@H]1O[C@H](COP(=O)([O-])OP(=O)([O-])OP(=O)([O-])[O-])[C@@H](O)[C@H]1O
- Pentaglutamyl folate (DHF) (MNXM4080; biggM:5dhf), C39H43N11O18, charge -6, SMILES [NH-]C1=NC2=C(N=C(CNC3=CC=C(C(=O)N(C(=O)CCC(N)C(=O)[O-])[C@@](C(=O)CCC(N)C(=O)[O-])(C(=O)OC(=O)CCC(N)C(=O)[O-])C(CC(=O)[O-])C(=O)CCC(N)C(=O)[O-])C=C3)CN2)C(O)=N1
- L-glutamate (MNXM741173; chebi:29985), C5H8NO4, charge -1, SMILES [NH3+][C@@H](CCC(=O)[O-])C(=O)[O-]

The same reaction in each source database:
- BiGG FPGS5 (Folylpolyglutamate synthetase (DHF)): ADP C10H12N5O10P2 + H+ + Phosphate + Haxglutamyl folate (DHF) = ATP C10H12N5O13P3 + L-Glutamate + Pentaglutamyl folate (DHF)
- BiGG FPGS5m (Folylpolyglutamate synthetase (DHF), mitochondrial): ADP C10H12N5O10P2 + H+ + Phosphate + Haxglutamyl folate (DHF) = ATP C10H12N5O13P3 + L-Glutamate + Pentaglutamyl folate (DHF)
